Reaction: NADH + D-glucono-1,5-lactone + H(+) = D-glucose + NAD(+)
Mass and charge balanced.
Compounds:
- NADH (MNXM10; chebi:57945), C21H27N7O14P2, charge -2, SMILES NC(=O)C1=CN([C@@H]2O[C@H](COP(=O)([O-])OP(=O)([O-])OC[C@H]3O[C@@H](N4C=NC5=C4N=CN=C5N)[C@H](O)[C@@H]3O)[C@@H](O)[C@H]2O)C=CC1
- D-glucono-1,5-lactone (MNXM1369177; chebi:16217), C6H10O6, charge 0, SMILES O=C1O[C@H](CO)[C@@H](O)[C@H](O)[C@H]1O
- H(+) (MNXM1; mnx:PROTON), H, charge 1, SMILES [H+]
- D-glucose (MNXM1364061; chebi:4167), C6H12O6, charge 0, SMILES OC[C@H]1OC(O)[C@H](O)[C@@H](O)[C@@H]1O
- NAD(+) (MNXM8; chebi:57540), C21H26N7O14P2, charge -1, SMILES NC(=O)C1=CC=C[N+]([C@@H]2O[C@H](COP(=O)([O-])OP(=O)([O-])OC[C@H]3O[C@@H](N4C=NC5=C4N=CN=C5N)[C@H](O)[C@@H]3O)[C@@H](O)[C@H]2O)=C1

The same reaction in each source database:
- BiGG: H+ + Nicotinamide adenine dinucleotide - reduced + D Glucono 1 5 lactone C6H10O6 = D-Glucose + Nicotinamide adenine dinucleotide
- KEGG: D-Glucose + NAD+ <=> D-Glucono-1,5-lactone + NADH + H+
- MetaCyc: D-glucopyranose + NAD+ = D-glucono-1,5-lactone + NADH + H+
- Rhea: D-glucose + NAD(+) = D-glucono-1,5-lactone + NADH + H(+)
- SABIO-RK: NAD+ + D-Glucose = NADH + H+ + D-Glucono-1,5-lactone
- ModelSEED: NAD + D-Glucose = NADH + H+ + Gluconolactone

Names: Glucose 1 dehydrogenase NAD; D-glucose:NAD+ 1-oxidoreductase; D-Glucose:NAD+ 1-oxidoreductase; R00300; glucose 1-dehydrogenase (NAD(+)); aldose 1-dehydrogenase (NAD(+)); aldose 1-dehydrogenase [NAD(P)(+)]; scyllo-inositol 2-dehydrogenase (NAD(+)); glucose 1-dehydrogenase [NAD(P)(+)]
EC numbers: 1.1.1.118 (glucose 1-dehydrogenase (NAD(+))); 1.1.1.121 (aldose 1-dehydrogenase (NAD(+))); 1.1.1.359 (aldose 1-dehydrogenase [NAD(P)(+)]); 1.1.1.370 (scyllo-inositol 2-dehydrogenase (NAD(+))); 1.1.1.47 (glucose 1-dehydrogenase [NAD(P)(+)])
Source identifiers: BiGG G1Dx, KEGG R00300, MetaCyc GLUCOSE-1-DEHYDROGENASE-NAD+-RXN, Rhea 14293, SABIO-RK 19, ModelSEED rxn00217
MetaNetX MNXR192061
